The DUF1302 Putative β-Barrel Porin (DUF1302) Family (TC 9.B.164)

Transporter Classification Database family. Class 9: Incompletely Characterized Transport Systems; subclass 9.B: Putative transport proteins.

The DUF1302 family consists of proteins with an N-terminal signal sequence and about 600 aas. They are predicted to be β-barrel porins using the PRED-TMBB program.